Reaction: H2O + Ethylsuccinate <-> Ethanol + Succinate (SABIO-RK)

Rattus norvegicus: omega-amidase (EC 3.5.1.3).
  - Ethylsuccinate + H2O => Ethanol + Succinate; rate law Michaelis-Menten; pH 8, 30 °C; Vmax 5e-06 mol s^-1 g^-1, Km(Ethylsuccinate) 0.0083 M